Organism: Homo sapiens

Ligands in cell-cell communication lists:
IL19 (Interleukin-19): listed by Baccin 2019 (via LIANA), CellCall (via LIANA), CellTalkDB, ConnectomeDB2025, Guide to Pharmacology (via LIANA), Kirouac 2010 (via LIANA), LRdb, NicheNet v1, NicheNet v2, OmniPath ligrecextra, Qiao 2014, Ramilowski 2015, connectomeDB2020, iTALK; secreted ligand; literature supported; stimulation; cytokine; PMID 12974481, 11564763, 12351624, 17208301, 23331499, 18988627
IL20 (Interleukin-20): listed by Baccin 2019 (via LIANA), CellCall (via LIANA), CellTalkDB, ConnectomeDB2025, Guide to Pharmacology (via LIANA), LRdb, NicheNet v1, NicheNet v2, OmniPath ligrecextra, Qiao 2014, Ramilowski 2015, connectomeDB2020, iTALK; secreted ligand; literature supported; stimulation; cytokine; PMID 12974481, 11163236, 12351624, 14580208, 11564763, 22802649, 17208301, 23331499
IL24 (Interleukin-24): listed by Baccin 2019 (via LIANA), CellCall (via LIANA), CellTalkDB, ConnectomeDB2025, Guide to Pharmacology (via LIANA), LRdb, NicheNet v1, NicheNet v2, OmniPath ligrecextra, Qiao 2014, Ramilowski 2015, connectomeDB2020, iTALK; secreted ligand; literature supported; stimulation; cytokine; PMID 12974481, 11706020, 11564763, 12351624, 20061404, 17208301, 23331499
IL26 (Interleukin-26): listed by CellTalkDB, ConnectomeDB2025, LRdb, NicheNet v2, OmniPath ligrecextra, Qiao 2014, Ramilowski 2015, connectomeDB2020, iTALK; secreted ligand; putative; stimulation; cytokine; PMID 14764663, 15178681, 17208301, 23106140, 23331499
IL22 (Interleukin-22): listed by LIANA consensus, NicheNet v1, NicheNet v2; predicted
COPA (Coatomer subunit alpha): listed by Qiao 2014
LYPD6 (Ly6/PLAUR domain-containing protein 6): listed by NicheNet v2
MOG (Myelin-oligodendrocyte glycoprotein): listed by Cellinker (via LIANA)
NRP2 (Neuropilin-2): listed by Cellinker (via LIANA)
interleukin 19 (IL19): listed by Kirouac 2010

Receptor: IL20RA
Protein name: Interleukin-20 receptor subunit alpha